# GABBR1 (gamma-aminobutyric acid type B receptor subunit 1)

Organism: Homo sapiens
Source: PhosphoSitePlus regulatory sites

Modified sites with a known effect (8):
- Y230 phosphorylation: GQATKYLyELLYNDP | domain ANF_receptor | function: molecular association, regulation; phosphorylation | process: carcinogenesis, induced; cell growth, induced; signaling pathway regulation | protein binding: PTP-PEST (induced) | note: binding to PTP-PEST inhibits PTP-PEST binding to EGFR, induces EGFR phosphorylation, thus regulating AKT signaling | PMID 34778730
- Y404 phosphorylation: ADNWFKIyDPSINCT | domain ANF_receptor | function: molecular association, regulation; phosphorylation | process: carcinogenesis, induced; cell growth, induced; signaling pathway regulation | protein binding: PTP-PEST (induced) | note: binding to PTP-PEST inhibits PTP-PEST binding to EGFR, induces EGFR phosphorylation, thus regulating AKT signaling | PMID 34778730
- S868 phosphorylation: ITRGEWQsEAQDTMK | function: protein degradation | PMID 37686242
- T873 phosphorylation: WQSEAQDtMKTGSST | function: protein degradation | PMID 37686242
- K887 ubiquitylation: TNNNEEEkSRLLEKE | function: protein degradation; ubiquitination | PMID 26817839
- K893 ubiquitylation: EKSRLLEkENRELEK | function: protein degradation; ubiquitination | PMID 26817839
- K900 ubiquitylation: KENRELEkIIAEKEE | function: protein degradation; ubiquitination | PMID 26817839
- K905 ubiquitylation: LEKIIAEkEERVSEL | function: protein degradation; ubiquitination | PMID 26817839

Protein type: GPCR, family 3; Membrane protein, integral; Membrane protein, multi-pass; Receptor, GPCR
UniProt: Q9UBS5
